Fatty acid elongation in Yarrowia lipolytica
Subsystem of iYali, a genome-scale metabolic model of Yarrowia lipolytica. It holds 11 reactions and 2 genes.

1. peroxisomal acyl-CoA thioesterase (y000844), EC 3.1.2.2
   decanoyl-CoA + H2O => CoA + decanoate + H+  (peroxisome)
   Genes: YALI0F14729g
   Evidence: PMID 10092594
   Note: Reaction included due to orthology with S. cerevisiae gene, added by getModelFromHomology

2. peroxisomal acyl-CoA thioesterase (y000845), EC 3.1.2.2
   H2O + lauroyl-CoA => CoA + H+ + laurate  (peroxisome)
   Genes: YALI0F14729g
   Evidence: PMID 10092594
   Note: Reaction included due to orthology with S. cerevisiae gene, added by getModelFromHomology

3. peroxisomal acyl-CoA thioesterase (y000847), EC 3.1.2.2
   H2O + palmitoyl-CoA => CoA + H+ + palmitate  (peroxisome)
   Genes: YALI0F14729g
   Evidence: PMID 10092594
   Note: Reaction included due to orthology with S. cerevisiae gene, added by getModelFromHomology

4. peroxisomal acyl-CoA thioesterase (y000848), EC 3.1.2.2
   H2O + myristoyl-CoA => CoA + H+ + myristate  (peroxisome)
   Genes: YALI0F14729g
   Evidence: PMID 10092594
   Note: Reaction included due to orthology with S. cerevisiae gene, added by getModelFromHomology

5. peroxisomal acyl-CoA thioesterase (y000849), EC 3.1.2.2
   H2O + stearoyl-CoA => CoA + H+ + stearate  (peroxisome)
   Genes: YALI0F14729g
   Evidence: PMID 10092594
   Note: Reaction included due to orthology with S. cerevisiae gene, added by getModelFromHomology

6. peroxisomal acyl-CoA thioesterase (y000850), EC 3.1.2.2
   H2O + octanoyl-CoA => CoA + H+ + octanoate  (peroxisome)
   Genes: YALI0F14729g
   Evidence: PMID 10092594
   Note: Reaction included due to orthology with S. cerevisiae gene, added by getModelFromHomology

7. peroxisomal acyl-CoA thioesterase (4:0) (y002232), EC 3.1.2.2
   H2O + butanoyl-CoA => CoA + H+ + butyrate  (peroxisome)
   Genes: YALI0F14729g
   Evidence: PMID 16490786
   Note: Reaction included due to orthology with S. cerevisiae gene, added by getModelFromHomology

8. peroxisomal acyl-CoA thioesterase (6:0) (y002233), EC 3.1.2.2
   H2O + hexanoyl-CoA => CoA + H+ + hexanoate  (peroxisome)
   Genes: YALI0F14729g
   Evidence: PMID 16490786
   Note: Reaction included due to orthology with S. cerevisiae gene, added by getModelFromHomology

9. peroxisomal acyl-CoA thioesterase (16:1) (y002234), EC 3.1.2.2
   H2O + palmitoleoyl-CoA => CoA + H+ + palmitoleate  (peroxisome)
   Genes: YALI0F14729g
   Evidence: PMID 16490786
   Note: Reaction included due to orthology with S. cerevisiae gene, added by getModelFromHomology

10. peroxisomal acyl-CoA thioesterase (18:1) (y002235), EC 3.1.2.2
   H2O + oleoyl-CoA => CoA + H+ + oleate  (peroxisome)
   Genes: YALI0F14729g
   Evidence: PMID 16490786
   Note: Reaction included due to orthology with S. cerevisiae gene, added by getModelFromHomology

11. oleoyl-CoA desaturase (n-C18:1CoA - n-C18:2CoA), ER membrane (y300009), EC 1.14.19.1
   H+ + oxygen + NADH + oleoyl-CoA => linoleoyl-CoA + 2 H2O + NAD  (endoplasmic reticulum membrane)
   Genes: YALI0C05951g
   Note: Manual curation from iYali4

Genes: YALI0F14729g, YALI0C05951g